# Steroid degradation
KEGG reference pathway map00984
Class: Metabolism > Xenobiotics biodegradation and metabolism

Reactions
* Cholesterol => Cholest-4-en-3-one. Reaction R01459: Cholesterol + Oxygen <=> Cholest-4-en-3-one + Hydrogen peroxide [EC 1.1.3.6]. Catalysed by cholesterol oxidase (choD, K03333).
* Cholest-4-en-3-one => Delta4-Dafachronic acid. Reaction R11357: Cholest-4-en-3-one + 6 Reduced ferredoxin + 6 H+ + 3 Oxygen <=> Delta4-Dafachronic acid + 6 Oxidized ferredoxin + 4 H2O [EC 1.14.15.29]. Catalysed by cholest-4-en-3-one 26-monooxygenase (CYP125A, K15981).
* Reaction R09919: Delta4-Dafachronic acid <=> Androstenedione.
* Androstenedione => Androsta-1,4-diene-3,17-dione. Reaction R09884: Androstenedione + Acceptor <=> Androsta-1,4-diene-3,17-dione + Reduced acceptor [EC 1.3.99.4]. Catalysed by 3-oxosteroid 1-dehydrogenase (kstD, K05898).
* Androsta-1,4-diene-3,17-dione => 9alpha-Hydroxyandrosta-1,4-diene-3,17-dione. Reaction R09860: Androsta-1,4-diene-3,17-dione + 2 Reduced ferredoxin + 2 H+ + Oxygen <=> 9alpha-Hydroxyandrosta-1,4-diene-3,17-dione + 2 Oxidized ferredoxin + H2O [EC 1.14.15.30]. Catalysed by 3-ketosteroid 9alpha-monooxygenase subunit A (kshA, K15982); 3-ketosteroid 9alpha-monooxygenase subunit B (kshB, K15983).
* Reaction R09885: 9alpha-Hydroxyandrosta-1,4-diene-3,17-dione <=> 3-Hydroxy-9,10-secoandrosta-1,3,5(10)-triene-9,17-dione. Non-enzymatic.
* 3-Hydroxy-9,10-secoandrosta-1,3,5(10)-triene-9,17-dione => 3,4-Dihydroxy-9,10-secoandrosta-1,3,5(10)-triene-9,17-dione. Reaction R09819: 3-Hydroxy-9,10-secoandrosta-1,3,5(10)-triene-9,17-dione + Reduced FMN + Oxygen <=> 3,4-Dihydroxy-9,10-secoandrosta-1,3,5(10)-triene-9,17-dione + FMN + H2O [EC 1.14.14.12]. Catalysed by 3-hydroxy-9,10-secoandrosta-1,3,5(10)-triene-9,17-dione monooxygenase (hsaA, K16047); 3-hydroxy-9,10-secoandrosta-1,3,5(10)-triene-9,17-dione monooxygenase reductase component (hsaB, K16048).
* 3,4-Dihydroxy-9,10-secoandrosta-1,3,5(10)-triene-9,17-dione => 3-Hydroxy-5,9,17-trioxo-4,5:9,10-disecoandrosta-1(10),2-dien-4-oate. Reaction R04597: 3,4-Dihydroxy-9,10-secoandrosta-1,3,5(10)-triene-9,17-dione + Oxygen <=> 3-Hydroxy-5,9,17-trioxo-4,5:9,10-disecoandrosta-1(10),2-dien-4-oate [EC 1.13.11.25]. Catalysed by 3,4-dihydroxy-9,10-secoandrosta-1,3,5(10)-triene-9,17-dione 4,5-dioxygenase (hsaC, K16049).
* 3-Hydroxy-5,9,17-trioxo-4,5:9,10-disecoandrosta-1(10),2-dien-4-oate => 3-[(3aS,4S,7aS)-7a-Methyl-1,5-dioxo-octahydro-1H-inden-4-yl]propanoate. Reaction R09883: 3-Hydroxy-5,9,17-trioxo-4,5:9,10-disecoandrosta-1(10),2-dien-4-oate + H2O <=> 3-[(3aS,4S,7aS)-7a-Methyl-1,5-dioxo-octahydro-1H-inden-4-yl]propanoate + (2Z,4Z)-2-Hydroxyhexa-2,4-dienoate [EC 3.7.1.17]. Catalysed by 4,5:9,10-diseco-3-hydroxy-5,9,17-trioxoandrosta-1(10),2-diene-4-oate hydrolase (hsaD, K16050).
* 3-[(3aS,4S,7aS)-7a-Methyl-1,5-dioxo-octahydro-1H-inden-4-yl]propanoate => 3-[(3aS,4S,7aS)-7a-Methyl-1,5-dioxo-octahydro-1H-inden-4-yl]propanoyl-CoA. Reaction R10769: ATP + 3-[(3aS,4S,7aS)-7a-Methyl-1,5-dioxo-octahydro-1H-inden-4-yl]propanoate + CoA <=> AMP + Diphosphate + 3-[(3aS,4S,7aS)-7a-Methyl-1,5-dioxo-octahydro-1H-inden-4-yl]propanoyl-CoA [EC 6.2.1.41]. Catalysed by HIP---CoA ligase (fadD3, K18687).
* Reaction R13475: 3-[(3aS,4S,7aS)-7a-Methyl-1,5-dioxo-octahydro-1H-inden-4-yl]propanoyl-CoA <=> 3-[(3aS,4S,5R,7aS)-5-Hydroxy-7a-methyl-1-oxooctahydro-1H-inden-4-yl]propanoyl-CoA [EC 1.1.-.-]. Catalysed by hydroxylacyl dehydrogenase (scdG, IpdF, K28220).
* 3-[(3aS,4S,5R,7aS)-5-Hydroxy-7a-methyl-1-oxooctahydro-1H-inden-4-yl]propanoyl-CoA => (2E)-3-[(3aS,4S,5R,7aS)-5-Hydroxy-7a-methyl-1-oxooctahydro-1H-inden-4-yl]prop-2-enoyl-CoA. Reaction R13476: 3-[(3aS,4S,5R,7aS)-5-Hydroxy-7a-methyl-1-oxooctahydro-1H-inden-4-yl]propanoyl-CoA + Acceptor <=> (2E)-3-[(3aS,4S,5R,7aS)-5-Hydroxy-7a-methyl-1-oxooctahydro-1H-inden-4-yl]prop-2-enoyl-CoA + Reduced acceptor [EC 1.3.99.-]. Catalysed by 5OH-HIP-CoA dehydrogenase (scdC1, fadE33, K28221); 5OH-HIP-CoA dehydrogenase (scdC2, fadE30, K28222).
* (2E)-3-[(3aS,4S,5R,7aS)-5-Hydroxy-7a-methyl-1-oxooctahydro-1H-inden-4-yl]prop-2-enoyl-CoA => 3-[(3aS,4S,5R,7aS)-5-Hydroxy-7a-methyl-1-oxooctahydro-1H-inden-4-yl]-3-hydroxypropanoyl-CoA. Reaction R13477: (2E)-3-[(3aS,4S,5R,7aS)-5-Hydroxy-7a-methyl-1-oxooctahydro-1H-inden-4-yl]prop-2-enoyl-CoA + H2O <=> 3-[(3aS,4S,5R,7aS)-5-Hydroxy-7a-methyl-1-oxooctahydro-1H-inden-4-yl]-3-hydroxypropanoyl-CoA [EC 4.2.1.-]. Catalysed by enoyl-CoA hydratase (scdD, K28224).
* Reaction R13478: 3-[(3aS,4S,5R,7aS)-5-Hydroxy-7a-methyl-1-oxooctahydro-1H-inden-4-yl]-3-hydroxypropanoyl-CoA <=> 3-[(3aS,4S,5R,7aS)-5-Hydroxy-7a-methyl-1-oxooctahydro-1H-inden-4-yl]-3-oxopropanoyl-CoA. Catalysed by 3-hydroxyl acyl-CoA dehydrogenase (scdE, K28225).
* 3-[(3aS,4S,5R,7aS)-5-Hydroxy-7a-methyl-1-oxooctahydro-1H-inden-4-yl]-3-oxopropanoyl-CoA => Acetyl-CoA + (3aS,4S,5R,7aS)-5-Hydroxy-7a-methyl-1-oxooctahydro-1H-indene-4-carboxyl-CoA. Reaction R13479: 3-[(3aS,4S,5R,7aS)-5-Hydroxy-7a-methyl-1-oxooctahydro-1H-inden-4-yl]-3-oxopropanoyl-CoA + CoA <=> (3aS,4S,5R,7aS)-5-Hydroxy-7a-methyl-1-oxooctahydro-1H-indene-4-carboxyl-CoA + Acetyl-CoA [EC 2.3.1.16]. Catalysed by acetyl-CoA acyltransferase (fadA, fadI, K00632). Genes: E. coli fadI, fadA.
* Reaction R13480: (3aS,4S,5R,7aS)-5-Hydroxy-7a-methyl-1-oxooctahydro-1H-indene-4-carboxyl-CoA <=> (7aS)-7a-Methyl-1,5-dioxo-2,3,5,6,7,7a-hexahydro-1H-indene-4-carboxyl-CoA. Catalysed by hydroxylacyl dehydrogenase (scdG, IpdF, K28220); acyl-CoA dehydrogenase (scdK, ipdC, K28226).
* (7aS)-7a-Methyl-1,5-dioxo-2,3,5,6,7,7a-hexahydro-1H-indene-4-carboxyl-CoA => (3R)-2-(2-carboxyethyl)-3-methyl-6-oxocyclohex-1-ene-1-carboxyl-CoA. Reaction R13481: (7aS)-7a-Methyl-1,5-dioxo-2,3,5,6,7,7a-hexahydro-1H-indene-4-carboxyl-CoA + H2O <=> (3R)-2-(2-carboxyethyl)-3-methyl-6-oxocyclohex-1-ene-1-carboxyl-CoA [EC 4.1.-.-]. Catalysed by HIEC-CoA hydrolase (scdY, echA20, K28227).
* (3R)-2-(2-carboxyethyl)-3-methyl-6-oxocyclohex-1-ene-1-carboxyl-CoA => 9-Carboxy-6-methyl-3,7-dioxononanoyl-CoA. Reaction R13482: (3R)-2-(2-carboxyethyl)-3-methyl-6-oxocyclohex-1-ene-1-carboxyl-CoA + H2O <=> 9-Carboxy-6-methyl-3,7-dioxononanoyl-CoA [EC 4.1.-.-]. Catalysed by COCHEA-CoA hydrolase alpha subunit (scdL1, ipdA, K28228); COCHEA-CoA hydrolase beta subunit (scdL2, ipdB, K28229).
* 9-Carboxy-6-methyl-3,7-dioxononanoyl-CoA => Acetyl-CoA + 7-Carboxy-4-methyl-5-oxoheptanoyl-CoA. Reaction R13483: 9-Carboxy-6-methyl-3,7-dioxononanoyl-CoA + CoA <=> 7-Carboxy-4-methyl-5-oxoheptanoyl-CoA + Acetyl-CoA [EC 2.3.1.16]. Catalysed by acetyl-CoA acyltransferase (fadA, fadI, K00632). Genes: E. coli fadI, fadA.
* 7-Carboxy-4-methyl-5-oxoheptanoyl-CoA => (2E)-7-Carboxy-4-methyl-5-oxohept-2-enoyl-CoA. Reaction R13484: 7-Carboxy-4-methyl-5-oxoheptanoyl-CoA + Acceptor <=> (2E)-7-Carboxy-4-methyl-5-oxohept-2-enoyl-CoA + Reduced acceptor [EC 1.3.99.-]. Catalysed by acyl-CoA dehydrogenase (scdM1, fadE31, K28230); acyl-CoA dehydrogenase (scdM2, fadE32, K28231).
* (2E)-7-Carboxy-4-methyl-5-oxohept-2-enoyl-CoA => 7-Carboxy-3-hydroxy-4-methyl-5-oxoheptanoyl-CoA. Reaction R13485: (2E)-7-Carboxy-4-methyl-5-oxohept-2-enoyl-CoA + H2O <=> 7-Carboxy-3-hydroxy-4-methyl-5-oxoheptanoyl-CoA [EC 4.2.1.-]. Catalysed by enoyl-CoA hydratase (scdN, K28232).
* Delta4-Dafachronic acid => (25S)-3-Oxocholest-4-en-26-oyl-CoA. Reaction R10770: ATP + Delta4-Dafachronic acid + CoA <=> AMP + Diphosphate + (25S)-3-Oxocholest-4-en-26-oyl-CoA [EC 6.2.1.42]. Catalysed by 3-oxocholest-4-en-26-oate---CoA ligase (fadD19, K18688).
* (25S)-3-Oxocholest-4-en-26-oyl-CoA => 3-Oxocholest-4,24-dien-26-oyl-CoA. Reaction R13463: (25S)-3-Oxocholest-4-en-26-oyl-CoA + Acceptor <=> 3-Oxocholest-4,24-dien-26-oyl-CoA + Reduced acceptor [EC 1.3.99.-]. Catalysed by 3-oxocholest-4-en-26-oyl-CoA dehydrogenase alpha subunit (fadE26, K22818); 3-oxocholest-4-en-26-oyl-CoA dehydrogenase beta subunit (fadE27, K22819).
* Cholest-4-en-3-one => (25R)-3-Oxocholest-4-en-26-oate. Reaction R11361: Cholest-4-en-3-one + 6 Reduced [2Fe-2S] ferredoxin + 3 Oxygen <=> (25R)-3-Oxocholest-4-en-26-oate + 6 Oxidized [2Fe-2S] ferredoxin + 4 H2O [EC 1.14.15.28]. Catalysed by cholest-4-en-3-one 26-monooxygenase (CYP142, K16046).
* (25R)-3-Oxocholest-4-en-26-oate => (25R)-3-Oxocholest-4-en-26-oyl-CoA. Reaction R13461: (25R)-3-Oxocholest-4-en-26-oate + ATP + CoA <=> (25R)-3-Oxocholest-4-en-26-oyl-CoA + AMP + Diphosphate [EC 6.2.1.42]. Catalysed by 3-oxocholest-4-en-26-oate---CoA ligase (fadD19, K18688).
* Reaction R13462: (25R)-3-Oxocholest-4-en-26-oyl-CoA <=> (25S)-3-Oxocholest-4-en-26-oyl-CoA [EC 5.1.99.4]. Catalysed by alpha-methylacyl-CoA racemase (AMACR, mcr, K01796). Genes: human AMACR.
* Testosterone => Androstenedione. Reaction R01836: Testosterone + NAD+ <=> Androstenedione + NADH + H+ [EC 1.1.1.239, 1.1.1.51]. Catalysed by 3(or 17)beta-hydroxysteroid dehydrogenase (K05296).
* Testosterone => Androstenedione. Reaction R01838: Testosterone + NADP+ <=> Androstenedione + NADPH + H+ [EC 1.1.1.51, 1.1.1.64]. Catalysed by 3(or 17)beta-hydroxysteroid dehydrogenase (K05296).
* 2-Hydroxy-cis-hex-2,4-dienoate => 4-Hydroxy-2-oxohexanoic acid. Reaction R05864: 2-Hydroxy-cis-hex-2,4-dienoate + H2O <=> 4-Hydroxy-2-oxohexanoic acid [EC 4.2.1.132]. Catalysed by 2-oxopent-4-enoate/cis-2-oxohex-4-enoate hydratase (bphH, xylJ, K18364).
* 4-Hydroxy-2-oxohexanoic acid => Pyruvate + Propanal. Reaction R05298: Propanal + Pyruvate <=> 4-Hydroxy-2-oxohexanoic acid [EC 4.1.3.43]. Catalysed by 4-hydroxy-2-oxovalerate/4-hydroxy-2-oxohexanoate aldolase (bphI, xylK, K18365).
* Propanal <=> Propanoyl-CoA. Reaction R09097: Propanal + NAD+ + CoA <=> Propanoyl-CoA + NADH + H+ [EC 1.2.1.87]. Catalysed by acetaldehyde/propanal dehydrogenase (bphJ, xylQ, K18366).
* Cholesterol => Cholest-4-en-3-one. Reaction R09920: Cholesterol + NAD+ <=> Cholest-4-en-3-one + NADH + H+ [EC 1.1.1.145, 5.3.3.1]. Catalysed by 3beta-hydroxy-Delta5-steroid dehydrogenase / steroid Delta-isomerase (hsd, K16045).
* Epiandrosterone => 5alpha-Androstane-3,17-dione. Reaction R09956: Epiandrosterone + NAD+ <=> 5alpha-Androstane-3,17-dione + NADH + H+ [EC 1.1.1.51]. Catalysed by 3(or 17)beta-hydroxysteroid dehydrogenase (K05296).
* 5alpha-Androstane-3,17-dione => Androstenedione. Reaction R01834: 5alpha-Androstane-3,17-dione + Acceptor <=> Androstenedione + Reduced acceptor [EC 1.3.99.5]. Catalysed by 3-oxo-5alpha-steroid 4-dehydrogenase (tesI, K16051).
* Dehydroepiandrosterone => 5-Androstene-3,17-dione. Reaction R09957: Dehydroepiandrosterone + NAD+ <=> 5-Androstene-3,17-dione + NADH + H+ [EC 1.1.1.51]. Catalysed by 3(or 17)beta-hydroxysteroid dehydrogenase (K05296).
* Reaction R09955: 5-Androstene-3,17-dione <=> Androstenedione [EC 5.3.3.1]. Catalysed by steroid Delta-isomerase (ksi, K01822).
* Links 24-Hydroxy-3-oxocholest-4-en-26-oyl-CoA and 3,24-Dioxocholest-4-en-26-oyl-CoA. Reaction R13466: 24-Hydroxy-3-oxocholest-4-en-26-oyl-CoA + NAD+ <=> 3,24-Dioxocholest-4-en-26-oyl-CoA + NADH + H+ [EC 1.1.1.-].
* 3,24-Dioxocholest-4-en-26-oyl-CoA => Propanoyl-CoA + 3-Oxochol-4-en-24-oyl-CoA. Reaction R13467: 3,24-Dioxocholest-4-en-26-oyl-CoA + CoA <=> 3-Oxochol-4-en-24-oyl-CoA + Propanoyl-CoA [EC 2.3.1.16]. Catalysed by acetyl-CoA acyltransferase (fadA, fadI, K00632). Genes: E. coli fadI, fadA.
* 3-Oxochol-4-en-24-oyl-CoA => 3-Oxochol-4,22-dien-24-oyl-CoA. Reaction R13468: 3-Oxochol-4-en-24-oyl-CoA + Acceptor <=> 3-Oxochol-4,22-dien-24-oyl-CoA + Reduced acceptor [EC 1.3.99.-]. Catalysed by 3-oxochol-4-en-24-oyl-CoA dehydrogenase (fadE34, K22820).
* 3-Oxochol-4,22-dien-24-oyl-CoA => (22S)-Hydroxy-3-oxochol-4-en-24-oyl-CoA. Reaction R13469: 3-Oxochol-4,22-dien-24-oyl-CoA + H2O <=> (22S)-Hydroxy-3-oxochol-4-en-24-oyl-CoA. Catalysed by 3-oxochol-4,22-dien-24-oyl-CoA hydratase (S-form) (chsH3, K28218).
* (22S)-Hydroxy-3-oxochol-4-en-24-oyl-CoA => 3,22-Dioxochol-4-en-24-oyl-CoA. Reaction R13470: (22S)-Hydroxy-3-oxochol-4-en-24-oyl-CoA + NAD+ <=> 3,22-Dioxochol-4-en-24-oyl-CoA + NADH + H+ [EC 1.1.1.-]. Catalysed by (22S)-hydroxy-3-oxochol-4-en-24-oyl-CoA dehydrogenase (chsB1, hsd4A, K28219).
* 3,22-Dioxochol-4-en-24-oyl-CoA => Acetyl-CoA + 3-Oxopregnene-20-carboxyl-CoA. Reaction R13471: 3,22-Dioxochol-4-en-24-oyl-CoA + CoA <=> 3-Oxopregnene-20-carboxyl-CoA + Acetyl-CoA [EC 2.3.1.16]. Catalysed by acetyl-CoA acyltransferase (fadA, fadI, K00632). Genes: E. coli fadI, fadA.
* 3-Oxopregnene-20-carboxyl-CoA => 3-Oxo-4,17-pregnadiene-20-carboxyl-CoA. Reaction R13472: 3-Oxopregnene-20-carboxyl-CoA + Acceptor <=> 3-Oxo-4,17-pregnadiene-20-carboxyl-CoA + Reduced acceptor. Catalysed by 3-oxo-4-pregnene-20-carboxyl-CoA dehydrogenase alpha subunit (fadE28, K22821); 3-oxo-4-pregnene-20-carboxyl-CoA dehydrogenase beta subunit (fadE29, K22822).
* 3-Oxo-4,17-pregnadiene-20-carboxyl-CoA => 17-Hydroxy-3-oxo-4-pregnene-20-carboxyl-CoA. Reaction R13473: 3-Oxo-4,17-pregnadiene-20-carboxyl-CoA + H2O <=> 17-Hydroxy-3-oxo-4-pregnene-20-carboxyl-CoA [EC 4.2.1.-]. Catalysed by 3-oxo-4,17-pregnadiene-20-carboxyl-CoA hydratase alpha subunit (chsH2, K25621); 3-oxo-4,17-pregnadiene-20-carboxyl-CoA hydratase beta subunit (chsH1, K25622).
* 17-Hydroxy-3-oxo-4-pregnene-20-carboxyl-CoA => Propanoyl-CoA + Androstenedione. Reaction R13474: 17-Hydroxy-3-oxo-4-pregnene-20-carboxyl-CoA <=> Androstenedione + Propanoyl-CoA [EC 4.1.3.-]. Catalysed by 17-hydroxy-3-oxo-4-pregnene-20-carboxyl-CoA lyase (ltp2, K25623).
* Links 5-Carboxy-2-methyl-3-oxopentanoyl-CoA and Propanoyl-CoA. Reaction R13488: 5-Carboxy-2-methyl-3-oxopentanoyl-CoA <=> Propanoyl-CoA + Succinyl-CoA.
* Reaction R13487: 7-Carboxy-4-methyl-3,5-dioxoheptanoyl-CoA + CoA <=> 5-Carboxy-2-methyl-3-oxopentanoyl-CoA + Acetyl-CoA.

Other compounds on the map
* Succinyl-CoA (C00091)
* 7-Carboxy-4-methyl-3,5-dioxoheptanoyl-CoA (C23025)

Related pathways
* Glycolysis / Gluconeogenesis (map00010)
* Citrate cycle (TCA cycle) (map00020)
* Steroid biosynthesis (map00100)
* Steroid hormone biosynthesis (map00140)
* Propanoate metabolism (map00640)

Cross-references
* GO: 0006707

References
* Olivera ER and Luengo JM. Steroids as Environmental Compounds Recalcitrant to Degradation: Genetic Mechanisms of Bacterial Biodegradation Pathways. Genes (Basel) 10:512 (2019) doi:10.3390/genes10070512
* Horinouchi M et al. Steroid degradation in Comamonas testosteroni. J Steroid Biochem Mol Biol 129:4-14 (2012) doi:10.1016/j.jsbmb.2010.10.008
* Horinouchi M et al. Steroid degradation genes in Comamonas testosteroni TA441: Isolation of genes encoding a Delta4(5)-isomerase and 3alpha- and 3beta-dehydrogenases and evidence for a 100 kb steroid degradation gene hot spot. J Steroid Biochem Mol Biol 122:253-63 (2010) doi:10.1016/j.jsbmb.2010.06.002
* Horinouchi M and Hayashi T. Identification of the Coenzyme A (CoA) Ester Intermediates and Genes Involved in  the Cleavage and Degradation of the Steroidal C-Ring by Comamonas testosteroni  TA441. Appl Environ Microbiol 87:e0110221 (2021) doi:10.1128/AEM.01102-21
* Horinouchi M and Hayashi T. Comprehensive summary of steroid metabolism in Comamonas testosteroni TA441:  entire degradation process of basic four rings and removal of C12 hydroxyl group. Appl Environ Microbiol 89:e0014323 (2023) doi:10.1128/aem.00143-23
* Ouellet H et al. Cholesterol catabolism as a therapeutic target in Mycobacterium tuberculosis. Trends Microbiol 19:530-9 (2011) doi:10.1016/j.tim.2011.07.009
* Van der Geize R et al. A gene cluster encoding cholesterol catabolism in a soil actinomycete provides insight into Mycobacterium tuberculosis survival in macrophages. Proc Natl Acad Sci U S A 104:1947-52 (2007) doi:10.1073/pnas.0605728104
* Thomas ST et al. Pathway profiling in Mycobacterium tuberculosis: elucidation of cholesterol-derived catabolite and enzymes that catalyze its metabolism. J Biol Chem 286:43668-78 (2011) doi:10.1074/jbc.M111.313643
* Crowe AM et al. Catabolism of the Last Two Steroid Rings in Mycobacterium tuberculosis and Other  Bacteria. mBio 8:e00321-17 (2017) doi:10.1128/mBio.00321-17
* Yuan T et al. Enzymatic beta-Oxidation of the Cholesterol Side Chain in Mycobacterium tuberculosis  Bifurcates Stereospecifically at Hydration of 3-Oxo-cholest-4,22-dien-24-oyl-CoA. ACS Infect Dis 7:1739-1751 (2021) doi:10.1021/acsinfecdis.1c00069
* PubMed ids linked to this entry: 17264217, 20554032, 21056662, 21924910, 22045806, 28377529, 31284586, 37815361, 33826843, 34232729
